Organism: Leptospira biflexa serovar Patoc (strain Patoc 1 / ATCC 23582 / Paris)

Member: Elongation factor P, gene efp (LEPBI_II0201), UniProt B0SU50
  Location: Cytoplasm
  Function: Involved in peptide bond synthesis. Stimulates efficient translation and peptide-bond synthesis on native or reconstituted 70S ribosomes in vitro. Probably functions indirectly by altering the affinity of the ribosome for aminoacyl-tRNA, thus increasing their reactivity as acceptors for peptidyl transferase.
  Evidence for the pathway: by sequence model

Pathway: polypeptide chain elongation (protein biosynthesis) in Leptospira biflexa serovar Patoc (strain Patoc 1 / ATCC 23582 / Paris).
